Caption: Full generalized structural equation model (GSEM) and hypothesized pathway. AD = Alzheimer's disease; ALCOHOL = alcohol consumption, z‐score; COGN = cognitive performance principal component variable (four measured variables); DIET/NUTR = diet and nutritional biomarkers z‐score variable (two dietary quality measures and four nutritional biomarkers); HEALTH = health‐related factors as mean of z‐scores for allostatic load, self‐rated health, co‐morbidity index and body mass index; LIFESTYLE = lifestyle‐related factors composed of social support, physical activity, diet/nutritional biomarkers, smoking, and alcohol consumption using means of z‐scores for related measured variables; MA = Mexican American; NHANES III = Third National Health and Nutrition Examination Survey; NHB = non‐Hispanic Black; NHW = non‐Hispanic White; PA = physical activity z‐score variable (three measured variables); RACE_ETHN = racial/ethnic contrast; SES = socio‐economic status mean of z‐scores composed of poverty income ratio and education (years); SMOKING = smoking z‐score variable (two measured variables); SS = social support z‐score variable (five measured variables). See Methods section for more details. Notes: Plain arrows are statistically significant associations (P < 0.05) within the hypothesized pathway; dashed arrows are statistically significant associations (P < 0.05) outside the hypothesized pathway
Paper: Pathways explaining racial/ethnic disparities in incident all‐cause and Alzheimer's disease dementia among older US men and women. May A. Beydoun, et al. Alzheimers Dement (N Y). 2022;8(1):e12275. PMC8924949, F1
Pathway figure: Pathways explaining racial/ethnic disparities in incident all‐cause and Alzheimer's disease dementia among older US men and women
